Endrin
Danio rerio, Comparative Toxicogenomics Database, MeSH D004732

Endrin results in increased expression of mRNA:
- abraa, adamts1, ankrd1a, calca, ctsba, flnca, hspb11, hspb9, il17ra1a, inpp4ab, lepa, mustn1b, nmrk2, odc1, pde4ca, pgpep1l, ppp1r3b, prkg1a, pth1a, sgk2b, tcap, tent5ba, xirp1 (PMID 29458080)

Endrin results in decreased expression of mRNA:
- adob, arrdc2, ccng2, cdkn1d, ddit4, diabloa, egln2, egln3, g6pc1a.2, hbp1, hif1an, kdm7aa, mknk2b, mylk2, p4ha1b, pfkfb3, pik3ip1, ppp1r15a, rlf, rnf24, txnipb, vhl, znf395a (PMID 29458080)
